Tryptophan biosynthesis protein trpCF (trpC, PA0651); also called Indole-3-glycerol phosphate synthase, IGPS, N-(5'-phospho-ribosyl)anthranilate isomerase, PRAI

Organism: Pseudomonas aeruginosa PAO1
General function: Involved in catalytic activity
Specific function: Bifunctional enzyme that catalyzes two sequential steps of tryptophan biosynthetic pathway. The first reaction is catalyzed by the isomerase, coded by the trpF domain; the second reaction is catalyzed by the synthase, coded by the trpC domain

Reactions
N-(5-phosphoribosyl)-anthranilate => 1-(o-carboxyphenylamino)-1'-deoxyribulose 5'-phosphate
1-(o-carboxyphenylamino)-1'-deoxyribulose 5'-phosphate + Hydrogen ion => Water + Carbon dioxide
1-(o-carboxyphenylamino)-1'-deoxyribulose 5'-phosphate + Hydrogen ion => Water + Carbon dioxide + (1S,2R)-1-C-(indol-3-yl)glycerol 3-phosphate

Metabolites
N-(5-phosphoribosyl)-anthranilate; (1S,2R)-1-C-(indol-3-yl)glycerol 3-phosphate; 1-(2-Carboxyphenylamino)-1'-deoxy-D-ribulose 5'-phosphate; 1-(2-Carboxyphenylamino)-1'-deoxyribulose-5'-phosphate; 1-(o-carboxyphenylamino)-1'-deoxyribulose 5'-phosphate; Carbon dioxide; Hydrogen ion; Indoleglycerol phosphate; N-(5-Phospho-D-ribosyl)anthranilate; Water

Gene Ontology
Function: carbon-carbon lyase activity; carboxy-lyase activity; catalytic activity; indole-3-glycerol-phosphate synthase activity; intramolecular oxidoreductase activity; intramolecular oxidoreductase activity, interconverting aldoses and ketoses; isomerase activity; lyase activity; phosphoribosylanthranilate isomerase activity
Process: cellular amino acid and derivative metabolic process; cellular amino acid derivative metabolic process; cellular biogenic amine metabolic process; cellular metabolic process; indolalkylamine metabolic process; metabolic process; tryptophan metabolic process